5-(2,4-dihydroxy-5-isopropylphenyl)-4-(4-morpholin-4-ylmethylphenyl)isoxazole-3-carboxylic acid ethylamide
Rattus norvegicus, Comparative Toxicogenomics Database, MeSH C528044

5-(2,4-dihydroxy-5-isopropylphenyl)-4-(4-morpholin-4-ylmethylphenyl)isoxazole-3-carboxylic acid ethylamide results in decreased expression of protein:
- Akt1, Braf, Cdc25c, Kit, Met, Pdgfrb (PMID 22810956)

5-(2,4-dihydroxy-5-isopropylphenyl)-4-(4-morpholin-4-ylmethylphenyl)isoxazole-3-carboxylic acid ethylamide results in increased cleavage of protein:
- Casp3, Parp1 (PMID 22810956)

5-(2,4-dihydroxy-5-isopropylphenyl)-4-(4-morpholin-4-ylmethylphenyl)isoxazole-3-carboxylic acid ethylamide results in decreased phosphorylation of protein:
- Nfkbia (PMID 22810956)

Interactions in context:
- 5-(2,4-dihydroxy-5-isopropylphenyl)-4-(4-morpholin-4-ylmethylphenyl)isoxazole-3-carboxylic acid ethylamide results in increased expression of and results in decreased phosphorylation of MAPK1 protein (PMID 22810956)
- 5-(2,4-dihydroxy-5-isopropylphenyl)-4-(4-morpholin-4-ylmethylphenyl)isoxazole-3-carboxylic acid ethylamide results in increased expression of and results in decreased phosphorylation of MAPK3 protein (PMID 22810956)

Effects on cell and tissue processes:
- 5-(2,4-dihydroxy-5-isopropylphenyl)-4-(4-morpholin-4-ylmethylphenyl)isoxazole-3-carboxylic acid ethylamide results in decreased cellular metabolic process, in Bile Ducts, Cell Line, Tumor (PMID 22810956)
- [5-(2,4-dihydroxy-5-isopropylphenyl)-4-(4-morpholin-4-ylmethylphenyl)isoxazole-3-carboxylic acid ethylamide results in increased negative regulation of mitotic cell cycle] which results in increased G2/M transition of mitotic cell cycle, in Bile Ducts, Cell Line, Tumor (PMID 22810956)
- 5-(2,4-dihydroxy-5-isopropylphenyl)-4-(4-morpholin-4-ylmethylphenyl)isoxazole-3-carboxylic acid ethylamide results in increased negative regulation of mitotic cell cycle, in Bile Ducts, Cell Line, Tumor (PMID 22810956)
